# Mrln
Organism: Mus musculus
Protein name: Myoregulin

Receptors in cell-cell communication lists:
MLNR: listed by Yuzwa 2016